Ortholog: peptidoglycan lytic transglycosylase B
KEGG ortholog K08305
Symbol: mltB
EC: 4.2.2.29

Functional classification:
  KEGG Orthology (KO) > Brite Hierarchies > Protein families: metabolism > Peptidoglycan biosynthesis and degradation proteins
  Enzymes > 4. Lyases > 4.2  Carbon-oxygen lyases > 4.2.2  Acting on polysaccharides > 4.2.2.29  peptidoglycan lytic transglycosylase
  Peptidoglycan biosynthesis and degradation proteins > Peptidoglycan biosynthesis and degradation > Lytic transglycosylase

Genes in model organisms:
  Escherichia coli K-12 MG1655: mltB
  Pseudomonas aeruginosa PAO1: PA3992, sltB1, mltB1

Cross-references:
  COG: COG2951
  GO: 0008933
  CAZy: GH103

References:
  Ehlert K et al. Cloning and expression of a murein hydrolase lipoprotein from Escherichia coli. Mol Microbiol 16:761-8 (1995) PMID:7476170
